Organism: Pseudoalteromonas tunicata D2
Source: RegPrecise 3
Regulator type: Transcription factor
Regulation mode: repressor
Size: 1 genes in 1 operons
Method: comparative genomics reconstruction; positions are relative to the first gene's start codon

Regulated operons:
- rpoH. Site: TTAGCACTCTCGATAAAAGAGTGCTAA at -60 (score 7.9). Genes: rpoH (PTD2_13624): Heat shock response RNA polymerase sigma factor RpoH (Sigma 32).

Regulon: HrcA regulon
Biological process: Heat shock response
Effector: Heat shock
Regulator family: HrcA
Regulator locus tag: PTD2_10724
Regulog: HrcA - Alteromonadales
